EC 3.4.21.83: Oligopeptidase B (BRENDA) (part 6 of 6)
Reaction: Hydrolysis of -Arg-/-, -Lys-/- bonds in oligopeptides, even when P1' residue is proline

Protein in Streptomyces griseus: studied in [Usuki 2009]
Substrates and products in Streptomyces griseus: benzyloxycarbonyl-Gly-L-Pro-L-Arg-7-amido-4-methylcoumarin + H2O -> benzyloxycarbonyl-Gly-L-Pro-L-Arg + 7-amino-4-methylcoumarin [Usuki 2009]; benzyloxycarbonyl-L-Leu-L-Arg-7-amido-4-methylcoumarin + H2O -> benzyloxycarbonyl-L-Leu-L-Arg + 7-amino-4-methylcoumarin [Usuki 2009]; benzyloxycarbonyl-L-Phe-L-Arg-7-amido-4-methylcoumarin + H2O -> benzyloxycarbonyl-L-Phe-L-Arg + 7-amino-4-methylcoumarin [Usuki 2009]; benzyloxycarbonyl-L-Val-L-Val-L-Arg-7-amido-4-methylcoumarin + H2O -> benzyloxycarbonyl-L-Val-L-Val-L-Arg + 7-amino-4-methylcoumarin [Usuki 2009]; CBZ-L-Arg-L-Arg-7-amido-4-methylcoumarin + H2O -> CBZ-L-Arg-L-Arg + 7-amino-4-methylcoumarin (weak substrate) [Usuki 2009]; L-pGlu-Gly-L-Arg-7-amido-4-methylcoumarin + H2O -> L-pGlu-Gly-L-Arg + 7-amino-4-methylcoumarin (low hydrolytic rate) [Usuki 2009]; L-pGlu-L-Arg-L-Thr-L-Lys-L-Arg-7-amido-4-methylcoumarin + H2O -> L-pGlu-L-Arg-L-Thr-L-Lys-L-Arg + 7-amino-4-methylcoumarin (low hydrolytic rate) [Usuki 2009]; L-Pro-L-Phe-L-Arg-7-amido-4-methylcoumarin + H2O -> L-Pro-L-Phe-L-Arg + 7-amino-4-methylcoumarin [Usuki 2009]; no hydrolytic activity against the aminopeptidase substrates (4-nitroanilide derivatives of amino acids) and FITC-casein, substrates containing Pro at Xaa positions in the FRETS library are not hydrolyzed [Usuki 2009]; tert-butoxycarbonyl-L-Val-L-Leu-L-Lys-7-amido-4-methylcoumarin + H2O -> tert-butoxycarbonyl-L-Val-L-Leu-L-Lys + 7-amino-4-methylcoumarin (best substrate, the hydrolytic activity is observed only in the presence of NaCl and the thiol-reacting reagents dithiothreitol, reduced glutathione, and oxidized glutathione at pH 8.5 (50 mM Tris-HCl)) [Usuki 2009]; tosyl-Gly-L-Pro-L-Arg-7-amido-4-methylcoumarin + H2O -> tosyl-Gly-L-Pro-L-Arg + 7-amino-4-methylcoumarin [Usuki 2009]; tosyl-Gly-L-Pro-L-Lys-7-amido-4-methylcoumarin + H2O -> tosyl-Gly-L-Pro-L-Lys + 7-amino-4-methylcoumarin [Usuki 2009]
Activators (+) in Streptomyces griseus: dithiothreitol (enzymatic activity is markedly enhanced by dithiothreitol at submillimolar level, which affects the P1 preference of OpdB synergistically in a substrate-dependent manner) [Usuki 2009]; NaCl (enzymatic activity is markedly enhanced by high NaCl concentration, NaCl affects the P1 preference of OpdB synergistically in a substrate-dependent manner) [Usuki 2009]; oxidized glutathione (oxidized glutathione enhances OpdB activity and affects the P1 preference of OpdB synergistically in a substrate-dependent manner) [Usuki 2009]; reduced glutathione (enzymatic activity is markedly enhanced by reduced glutathione at submillimolar level which affects the P1 preference of OpdB synergistically in a substrate-dependent manner) [Usuki 2009]
Inhibitors (-) in Streptomyces griseus: 4-(2-aminoethyl)benzenesulfonyl fluoride (OpdB activity toward tert-butoxycarbonyl-L-Val-L-Leu-L-Lys-7-amido-4-methylcoumarin hydrolysis is inhibited completely by 4 mM pefbloc SC) [Usuki 2009]; antipain (OpdB activity toward tert-butoxycarbonyl-L-Val-L-Leu-L-Lys-7-amido-4-methylcoumarin hydrolysis is inhibited completely by 0.3 mM antipain) [Usuki 2009]; leupeptin (OpdB activity toward tert-butoxycarbonyl-L-Val-L-Leu-L-Lys-7-amido-4-methylcoumarin hydrolysis is inhibited completely by 0.05 mM leupeptin) [Usuki 2009]; OpdB is not inhibited by E-64 (0.03 mM), pepstain (0.04 mM), EDTA (1 mM), chimostatin (0.2 mM), and phosphoramidon (0.4 mM) [Usuki 2009]; N-ethylmaleimide [Usuki 2009]; tert-butoxycarbonyl-L-Val-L-Leu-L-Lys-7-amido-4-methylcoumarin (in the case of added dithiothreitol, reduced glutathione, or oxidized glutathione, a high concentration of the substrate tert-butoxycarbonyl-L-Val-L-Leu-L-Lys-7-amido-4-methylcoumarin inhibits the enzyme activity. By contrast, addition of 1 M NaCl to either dithiothreitol, reduced glutathione, or oxidized glutathione or 1 M NaCl alone prevents substrate inhibition) [Usuki 2009]
Variants in Streptomyces griseus: C544A (the enzymatic activity of the Cys-free mutant is markedly activated by the general thiol-reacting reagent dithiothreitol, oxidized glutathione, and reduced glutathione,the mutant is insensitive to the treatment of the SH-blocking reagent N-ethylmaleimide or H2O2) [Usuki 2009]
pH optimum in Streptomyces griseus: 7.3 (pH optimum in the presence of NaCl) [Usuki 2009]; 8.8 (pH optimum in the absence of NaCl) [Usuki 2009]
Cloning in Streptomyces griseus: expressed in Escherichia coli Rosetta 2 (DE3) pLysS cells [Usuki 2009]
Purification in Streptomyces griseus: TALON metal affinity resin column chromatography [Usuki 2009]
Names used in Streptomyces griseus: oligopeptidase B [Usuki 2009]; OpdB [Usuki 2009]

Protein in Stenotrophomonas maltophilia: K0J2A4 [Mohamed Mustafa 2012]
Substrates and products in Stenotrophomonas maltophilia: benzoyl-Arg-7-amido-4-methylcoumarin + H2O -> benzoyl-Arg + 7-amino-4-methylcoumarin [Mohamed Mustafa 2012]; benzyloxycarbonyl-Arg-Arg-7-amido-4-methylcoumarin + H2O -> benzyloxycarbonyl-Arg-Arg + 7-amino-4-methylcoumarin [Mohamed Mustafa 2012]; benzyloxycarbonyl-Leu-Arg-7-amido-4-methylcoumarin + H2O -> benzyloxycarbonyl-Leu-Arg + 7-amino-4-methylcoumarin [Mohamed Mustafa 2012]; t-butyloxycarbonyl-Ala-Gly-Pro-Arg-7-amido-4-methylcoumarin + H2O -> t-butyloxycarbonyl-Ala-Gly-Pro-Arg + 7-amino-4-methylcoumarin [Mohamed Mustafa 2012]; t-butyloxycarbonyl-Arg-Val-Arg-Arg-7-amido-4-methylcoumarin + H2O -> t-butyloxycarbonyl-Arg-Val-Arg + 7-amino-4-methylcoumarin [Mohamed Mustafa 2012]; t-butyloxycarbonyl-Gln-Ala-Arg-7-amido-4-methylcoumarin + H2O -> t-butyloxycarbonyl-Gln-Ala-Arg + 7-amino-4-methylcoumarin [Mohamed Mustafa 2012]; t-butyloxycarbonyl-Gln-Arg-Arg-7-amido-4-methylcoumarin + H2O -> t-butyloxycarbonyl-Gln-Arg-Arg + 7-amino-4-methylcoumarin [Mohamed Mustafa 2012]; t-butyloxycarbonyl-Gln-Gly-Arg-7-amido-4-methylcoumarin + H2O -> t-butyloxycarbonyl-Gln-Gly-Arg + 7-amino-4-methylcoumarin [Mohamed Mustafa 2012]; t-butyloxycarbonyl-Glu-Lys-Lys-7-amido-4-methylcoumarin + H2O -> t-butyloxycarbonyl-Glu-Lys-Arg + 7-amino-4-methylcoumarin [Mohamed Mustafa 2012]; t-butyloxycarbonyl-Gly-Arg-Arg-7-amido-4-methylcoumarin + H2O -> t-butyloxycarbonyl-Gly-Arg-Arg + 7-amino-4-methylcoumarin [Mohamed Mustafa 2012]; t-butyloxycarbonyl-Gly-Lys-Arg-7-amido-4-methylcoumarin + H2O -> t-butyloxycarbonyl-Gly-Lys-Arg + 7-amino-4-methylcoumarin [Mohamed Mustafa 2012]; t-butyloxycarbonyl-Val-Leu-Lys-7-amido-4-methylcoumarin + H2O -> t-butyloxycarbonyl-Val-Leu-Arg + 7-amino-4-methylcoumarin [Mohamed Mustafa 2012]
Specific activity in Stenotrophomonas maltophilia: 457 µmol/min/mg (substrate t-butyloxycarbonyl-Glu-Lys-Lys-7-amido-4-methylcoumarin, pH 8.0, 30°C) [Mohamed Mustafa 2012]; 1300 µmol/min/mg (substrate t-butyloxycarbonyl-Gly-Arg-Arg-7-amido-4-methylcoumarin, pH 8.0, 30°C) [Mohamed Mustafa 2012]; 1310 µmol/min/mg (substrate t-butyloxycarbonyl-Arg-Val-Arg-Arg-7-amido-4-methylcoumarin, pH 8.0, 30°C) [Mohamed Mustafa 2012]; 1330 µmol/min/mg (substrate t-butyloxycarbonyl-Val-Leu-Lys-7-amido-4-methylcoumarin, pH 8.0, 30°C) [Mohamed Mustafa 2012]; 1810 µmol/min/mg (substrate benzoyloxycarbonyl-Arg-Arg-7-amido-4-methylcoumarin, pH 8.0, 30°C) [Mohamed Mustafa 2012]; 2380 µmol/min/mg (substrate t-butyloxycarbonyl-Gly-Lys-Arg-7-amido-4-methylcoumarin, pH 8.0, 30°C) [Mohamed Mustafa 2012]; 2470 µmol/min/mg (substrate t-butyloxycarbonyl-Gln-Ala-Arg-7-amido-4-methylcoumarin, pH 8.0, 30°C) [Mohamed Mustafa 2012]; 3055 µmol/min/mg (substrate t-butyloxycarbonyl-Ala-Gly-Pro-Arg-7-amido-4-methylcoumarin, pH 8.0, 30°C) [Mohamed Mustafa 2012]; 3130 µmol/min/mg (substrate benzoyl-Arg-7-amido-4-methylcoumarin, pH 8.0, 30°C) [Mohamed Mustafa 2012]; 3275 µmol/min/mg (substrate t-butyloxycarbonyl-Gln-Arg-Arg-7-amido-4-methylcoumarin, pH 8.0, 30°C) [Mohamed Mustafa 2012]; 3440 µmol/min/mg (substrate benzyloxycarbonyl-Leu-Arg-7-amido-4-methylcoumarin, pH 8.0, 30°C) [Mohamed Mustafa 2012]; 3500 µmol/min/mg (substrate t-butyloxycarbonyl-Gln-Gly-Arg-7-amido-4-methylcoumarin, pH 8.0, 30°C) [Mohamed Mustafa 2012]
Temperature optimum in Stenotrophomonas maltophilia: 30 °C [Mohamed Mustafa 2012]
Thermal stability in Stenotrophomonas maltophilia: 30 °C (30 min, 25% loss of activity) [Mohamed Mustafa 2012]; 40 °C (30 min, 75% loss of activiy) [Mohamed Mustafa 2012]; 50 °C (15 min, complete loss of activity) [Mohamed Mustafa 2012]
Cloning in Stenotrophomonas maltophilia: expression in Escherichia coli [Mohamed Mustafa 2012]

Protein in Leishmania amazonensis: A7XAB0 [de Matos Guedes 2007, Teixeira 2015]; A7XAB0, A8QXT1 [Sodero 2017]
Inhibitors (-) in Leishmania amazonensis: (2R)-2-amino-N-[4-(dimethylaminomethyl)phenyl]propanamide (ZINC 37042497, shows the lowest estimated binding energy by AutoDock program. The selected docking pose is also located close to the catalytic site and interacts through hydrogen bonds with Glu539, Ser614, Arg704, Glu659, and Phe641 residues. As the compound is protonated, it also makes ionic interactions with Glu539 and Glu659. Besides, it also performs hydrophobic contacts with Tyr537, Phe641, Leu655, and Ala615; ZINC 37042497, the compound shows hydrogen bonds with Arg655 and Glu612 residues, and it also forms an ionic interaction with Glu612 and hydrophobic contacts with Leu608, Tyr490, Ala569, and Val656) [Sodero 2017]; (3R)-3-amino-N-[3-(1H-tetrazol-5-yl)phenyl]butanamide (ZINC 37608688, located close to the catalytic site. It interacts through hydrogen bonds with Glu612, Pro607, Arg655 and Tyr490, and hydrophobic interactions with His688 and Arg655; ZINC 37608688, the compound forms hydrogen bonds with Tyr537, Pro654, Glu659 and Arg704. Moreover, compound 3 participates on hydrophobic interactions with Ala615, Phe641, Leu653, and Val705) [Sodero 2017]; 1-(5-hydroxy-pyridine-3-carbonyl)-pyrrolidine-2-carboxylic acid (ZINC 19735155; ZINC 19735155, interacts with the binding site through hydrogen bonds with Ser568 and Glu612, Pi-stacking with Tyr490, and salt bridges with Glu612 and Arg567) [Sodero 2017]; antipain (antipain-OPBcomplex shows hydrogen bonds with Ser568, Glu612, Glu660, and His688 residues. Besides, it can perform hydrogen bond or ionic interaction with Arg655 residue. Antipain also interacts through hydrogen bonds with Tyr537, Glu659 and Arg704; molecular docking) [Sodero 2017]; virtual inhibitor screening, molecular docking using the three-dimensional structure model of OPB; virtual inhibitor screening, molecular docking using the three-dimensional structure model of OPB2 [Sodero 2017]; N-ethyl-2-oxo-benzimidazole-5-sulphonamide (ZINC 63887176; ZINC 63887176, interacting through hydrogen bond with Glu659 and Pi-Pi stacking interaction with Tyr537) [Sodero 2017]
Function in Leishmania amazonensis: three-dimensional structures of both OPB isozymes are built by comparative modelling and used to perform a virtual screening of the ZINC database, overview. The analysis of the molecular electrostatic potential map of isozymes OPB and OPB2 Leishmania amazonensis surfaces shows different charges distribution profiles [Sodero 2017]; evolution (four isoforms of oligopeptidase B are differentially expressed in BALB/c and BALB/c nude mice, the enzyme is overexpressed in nude mice-derived parasites. The enzyme is a serine peptidase restricted to bacteria, plants and trypanosomatids that hydrolyses peptides of up to 30 amino acids after basic residues, especially arginine) [Teixeira 2015]; physiological function (oligopeptidase B is a virulence factor of Leishmania amazonensis. The enzyme is a serine peptidase restricted to bacteria, plants and trypanosomatids that hydrolyses peptides of up to 30 amino acids after basic residues, especially arginine) [Teixeira 2015]
Source tissue in Leishmania amazonensis: oligopeptidase B gene is expressed in all cycle stages [de Matos Guedes 2007]; amastigote [Teixeira 2015]; four isoforms of oligopeptidase B are differentially expressed in BALB/c and BALB/c nude mice, the enzyme is overexpressed in nude mice-derived parasites [Teixeira 2015]
Subunits in Leishmania amazonensis: x * 83400, SDS-PAGE [Teixeira 2015]
Molecular weight in Leishmania amazonensis: 83490 Da (predicted from cDNA) [de Matos Guedes 2007]
pI in Leishmania amazonensis: 5.86 (isoelectric focusing) [Teixeira 2015]
Crystal structure in Leishmania amazonensis: using the hanging-drop vapour-diffusion technique in 7%(w/v) polyethylene glycol 6000, 1 M LiCl, 0.1 M bis-tris propane pH 7.5. Diffraction data to 2.7 A resolution are collected using synchrotron radiation. The crystals belong to space group P3121 or P3221, with unit-cell parameters a = b = 124.5, c = 249.9 A. A complete data set to 2.7 A is collected using synchrotron radiation [de Matos Guedes 2007]
Cloning in Leishmania amazonensis: Oligopeptidase B is overexpressed in Escherichia coli as an N-terminally hexahistidine-tagged fusion protein [de Matos Guedes 2007]
Purification in Leishmania amazonensis: purified by using using metal-affinity chromatography [de Matos Guedes 2007]
Application in Leishmania amazonensis: drug development (Leishmania amazonensis OPB isozymes, OPB and OPB2, can be ideal drug targets to treat leishmaniasis, since both enzymes are expressed in all parasite lifecycle and are not identified in humans) [Sodero 2017]
Names used in Leishmania amazonensis: La_OpB [de Matos Guedes 2007]; oligopeptidase B [de Matos Guedes 2007]; oligopeptidase B-like [Sodero 2017]; oligopeptidase B2 [Sodero 2017]; OPB [Sodero 2017, Teixeira 2015]; OPB2 [Sodero 2017]

Protein in Serratia marcescens: K0J8D4 [Mohamed Mustafa 2012]
Substrates and products in Serratia marcescens: benzoyl-Arg-7-amido-4-methylcoumarin + H2O -> benzoyl-Arg + 7-amino-4-methylcoumarin [Mohamed Mustafa 2012]; benzyloxycarbonyl-Arg-Arg-7-amido-4-methylcoumarin + H2O -> benzyloxycarbonyl-Arg-Arg + 7-amino-4-methylcoumarin [Mohamed Mustafa 2012]; benzyloxycarbonyl-Leu-Arg-7-amido-4-methylcoumarin + H2O -> benzyloxycarbonyl-Leu-Arg + 7-amino-4-methylcoumarin [Mohamed Mustafa 2012]; t-butyloxycarbonyl-Ala-Gly-Pro-Arg-7-amido-4-methylcoumarin + H2O -> t-butyloxycarbonyl-Ala-Gly-Pro-Arg + 7-amino-4-methylcoumarin [Mohamed Mustafa 2012]; t-butyloxycarbonyl-Arg-Val-Arg-Arg-7-amido-4-methylcoumarin + H2O -> t-butyloxycarbonyl-Arg-Val-Arg + 7-amino-4-methylcoumarin [Mohamed Mustafa 2012]; t-butyloxycarbonyl-Gln-Ala-Arg-7-amido-4-methylcoumarin + H2O -> t-butyloxycarbonyl-Gln-Ala-Arg + 7-amino-4-methylcoumarin [Mohamed Mustafa 2012]; t-butyloxycarbonyl-Gln-Arg-Arg-7-amido-4-methylcoumarin + H2O -> t-butyloxycarbonyl-Gln-Arg-Arg + 7-amino-4-methylcoumarin [Mohamed Mustafa 2012]; t-butyloxycarbonyl-Gln-Gly-Arg-7-amido-4-methylcoumarin + H2O -> t-butyloxycarbonyl-Gln-Gly-Arg + 7-amino-4-methylcoumarin [Mohamed Mustafa 2012]; t-butyloxycarbonyl-Glu-Lys-Lys-7-amido-4-methylcoumarin + H2O -> t-butyloxycarbonyl-Glu-Lys-Arg + 7-amino-4-methylcoumarin [Mohamed Mustafa 2012]; t-butyloxycarbonyl-Gly-Arg-Arg-7-amido-4-methylcoumarin + H2O -> t-butyloxycarbonyl-Gly-Arg-Arg + 7-amino-4-methylcoumarin [Mohamed Mustafa 2012]; t-butyloxycarbonyl-Gly-Lys-Arg-7-amido-4-methylcoumarin + H2O -> t-butyloxycarbonyl-Gly-Lys-Arg + 7-amino-4-methylcoumarin [Mohamed Mustafa 2012]; t-butyloxycarbonyl-Val-Leu-Lys-7-amido-4-methylcoumarin + H2O -> t-butyloxycarbonyl-Val-Leu-Arg + 7-amino-4-methylcoumarin [Mohamed Mustafa 2012]
Specific activity in Serratia marcescens: 5 µmol/min/mg (substrate t-butyloxycarbonyl-Val-Leu-Lys-7-amido-4-methylcoumarin, pH 7.8, 30°C) [Mohamed Mustafa 2012]; 6 µmol/min/mg (substrate t-butyloxycarbonyl-Ala-Gly-Pro-Arg-7-amido-4-methylcoumarin, pH 7.8, 30°C) [Mohamed Mustafa 2012]; 6 µmol/min/mg (substrate t-butyloxycarbonyl-Gln-Ala-Arg-7-amido-4-methylcoumarin, pH 7.8, 30°C) [Mohamed Mustafa 2012]; 6 µmol/min/mg (substrate t-butyloxycarbonyl-Glu-Lys-Lys-7-amido-4-methylcoumarin, pH 7.8, 30°C) [Mohamed Mustafa 2012]; 13 µmol/min/mg (substrate t-butyloxycarbonyl-Gln-Gly-Arg-7-amido-4-methylcoumarin, pH 7.8, 30°C) [Mohamed Mustafa 2012]; 18 µmol/min/mg (substrate benzoyl-Arg-7-amido-4-methylcoumarin, pH 7.8, 30°C) [Mohamed Mustafa 2012]; 53 µmol/min/mg (substrate benzyloxycarbonyl-Leu-Arg-7-amido-4-methylcoumarin, pH 7.8, 30°C) [Mohamed Mustafa 2012]; 86 µmol/min/mg (substrate t-butyloxycarbonyl-Arg-Val-Arg-Arg-7-amido-4-methylcoumarin, pH 7.8, 30°C) [Mohamed Mustafa 2012]; 86 µmol/min/mg (substrate t-butyloxycarbonyl-Gly-Lys-Arg-7-amido-4-methylcoumarin, pH 7.8, 30°C) [Mohamed Mustafa 2012]; 100 µmol/min/mg (substrate t-butyloxycarbonyl-Gly-Arg-Arg-7-amido-4-methylcoumarin, pH 7.8, 30°C) [Mohamed Mustafa 2012]; 158 µmol/min/mg (substrate t-butyloxycarbonyl-Gln-Arg-Arg-7-amido-4-methylcoumarin, pH 7.8, 30°C) [Mohamed Mustafa 2012]; 340 µmol/min/mg (substrate benzoyloxycarbonyl-Arg-Arg-7-amido-4-methylcoumarin, pH 7.8, 30°C) [Mohamed Mustafa 2012]
Temperature optimum in Serratia marcescens: 20 °C [Mohamed Mustafa 2012]
Cloning in Serratia marcescens: expression in Escherichia coli [Mohamed Mustafa 2012]

Protein in Xenorhabdus nematophila: studied in [Caldas 2002]
Substrates and products in Xenorhabdus nematophila: azocasein + H2O -> ? [Caldas 2002]; DL-Val-Leu-Arg-paranitroanilide + H2O -> DL-Val-Leu-Arg + p-nitroaniline [Caldas 2002]; N-tosyl-Gly-Pro-Arg-paranitroanilide + H2O -> N-tosyl-Gly-Pro-Arg + p-nitroaniline [Caldas 2002]
Activators (+) in Xenorhabdus nematophila: Aprotinin (0.3 microM, 103% activity) [Caldas 2002]; bestatin (0.13 mM, 105% activity) [Caldas 2002]; E-64 (5 microM, 114% activity) [Caldas 2002]; leupeptin (1 microM, 116% activity) [Caldas 2002]
Inhibitors (-) in Xenorhabdus nematophila: antipain dihydrochloride (1 mM, 79% remaining activity) [Caldas 2002]; chymostatin (0,1 mM, 45% inhibition) [Caldas 2002]; EDTA (1.3 mM, 98% remaining activity, 20 mM, 57% remaining activity) [Caldas 2002]; Pefabloc SC (4 mM, 93% inhibition) [Caldas 2002]; pepstatin (1 microM, 94% remaining activity) [Caldas 2002]; phosphoramidon (0.57 mM, 96% remaining activity) [Caldas 2002]
KM in Xenorhabdus nematophila: 0.234 mM for N-tosyl-Gly-Pro-Arg-paranitroanilide [Caldas 2002]; 0.429 mM for DL-Val-Leu-Arg-paranitroanilide [Caldas 2002]
Specific activity in Xenorhabdus nematophila: 176 µmol/min/mg (purified enzyme) [Caldas 2002]
Subunits in Xenorhabdus nematophila: x * 60000, SDS-PAGE [Caldas 2002]
Molecular weight in Xenorhabdus nematophila: 60000 Da (x * 60000, SDS-PAGE) [Caldas 2002]
pH optimum in Xenorhabdus nematophila: 7 [Caldas 2002]
Temperature optimum in Xenorhabdus nematophila: 23 °C [Caldas 2002]
Temperature range in Xenorhabdus nematophila: 60 °C (activity is reduced by 90% at 60°C for 10 min) [Caldas 2002]
pI in Xenorhabdus nematophila: 8.5 (estimated from amino acid sequence) [Caldas 2002]
Storage in Xenorhabdus nematophila: -20°C, stable for several days [Caldas 2002]
Names used in Xenorhabdus nematophila: Protease II [Caldas 2002]

Protein in Leishmania major: Q4QHU7 [McLuskey 2010]
Substrates and products in Leishmania major: benzoyl-L-Arg-7-amido-4-methylcoumarin + H2O -> benzoyl-L-Arg + 7-amino-4-methylcoumarin [McLuskey 2010]; benzyloxycarbonyl-Gly-L-Arg-L-Arg-7-amido-4-methylcoumarin + H2O -> benzyloxycarbonyl-Gly-L-Arg-L-Arg + 7-amino-4-methylcoumarin [McLuskey 2010]; no substrate: N-benzyloxycarbonyl-Gly-L-Pro-7-amido-4-methylcoumarin [McLuskey 2010]; N-benzyloxycarbonyl-Gly-Gly-L-Arg-7-amido-4-methylcoumarin + H2O -> N-benzyloxycarbonyl-Gly-Gly-L-Arg + 7-amino-4-methylcoumarin [McLuskey 2010]; N-benzyloxycarbonyl-L-Arg-L-Arg-7-amido-4-methylcoumarin + H2O -> N-benzyloxycarbonyl-L-Arg-L-Arg + 7-amino-4-methylcoumarin [McLuskey 2010]; N-benzyloxycarbonyl-L-Phe-L-Arg-7-amido-4-methylcoumarin + H2O -> N-benzyloxycarbonyl-L-Phe-L-Arg + 7-amino-4-methylcoumarin [McLuskey 2010]
Inhibitors (-) in Leishmania major: antipain [McLuskey 2010]
KM in Leishmania major: 0.00093 mM for N-benzyloxycarbonyl-L-Arg-L-Arg-7-amido-4-methylcoumarin (21°C, pH not specified in the publication) [McLuskey 2010]; 0.0012 mM for benzyloxycarbonyl-Gly-L-Arg-L-Arg-7-amido-4-methylcoumarin (21°C, pH not specified in the publication) [McLuskey 2010]; 0.0031 mM for N-benzyloxycarbonyl-L-Phe-L-Arg-7-amido-4-methylcoumarin (21°C, pH not specified in the publication) [McLuskey 2010]; 0.0038 mM for N-benzyloxycarbonyl-Gly-Gly-L-Arg-7-amido-4-methylcoumarin (21°C, pH not specified in the publication) [McLuskey 2010]; 0.0044 mM for benzoyl-L-Arg-7-amido-4-methylcoumarin (21°C, pH not specified in the publication) [McLuskey 2010]
kcat in Leishmania major: 0.01 s-1 for N-benzyloxycarbonyl-L-Arg-L-Arg-7-amido-4-methylcoumarin (21°C, pH not specified in the publication) [McLuskey 2010]; 0.011 s-1 for N-benzyloxycarbonyl-L-Phe-L-Arg-7-amido-4-methylcoumarin (21°C, pH not specified in the publication) [McLuskey 2010]; 0.013 s-1 for benzyloxycarbonyl-Gly-L-Arg-L-Arg-7-amido-4-methylcoumarin (21°C, pH not specified in the publication) [McLuskey 2010]; 0.016 s-1 for benzoyl-L-Arg-7-amido-4-methylcoumarin (21°C, pH not specified in the publication) [McLuskey 2010]; 0.02 s-1 for N-benzyloxycarbonyl-Gly-Gly-L-Arg-7-amido-4-methylcoumarin (21°C, pH not specified in the publication) [McLuskey 2010]
kcat/KM in Leishmania major: 1 mM-1 s-1 for benzyloxycarbonyl-Gly-L-Arg-L-Arg-7-amido-4-methylcoumarin (21°C, pH not specified in the publication) [McLuskey 2010]; 1.1 mM-1 s-1 for N-benzyloxycarbonyl-L-Arg-L-Arg-7-amido-4-methylcoumarin (21°C, pH not specified in the publication) [McLuskey 2010]; 3.6 mM-1 s-1 for benzoyl-L-Arg-7-amido-4-methylcoumarin (21°C, pH not specified in the publication) [McLuskey 2010]; 3.6 mM-1 s-1 for N-benzyloxycarbonyl-L-Phe-L-Arg-7-amido-4-methylcoumarin (21°C, pH not specified in the publication) [McLuskey 2010]; 5.3 mM-1 s-1 for N-benzyloxycarbonyl-Gly-Gly-L-Arg-7-amido-4-methylcoumarin (21°C, pH not specified in the publication) [McLuskey 2010]
Crystal structure in Leishmania major: in complex with the inhibitor antipain and as mercury derivative, to 1.65 and 2.0 A resolution, respectively. OPB comprises two domains, a catalytic and a propeller domain, linked together by a hinge region. Residue E621 plays a critical role in the S1 binding pocket and, along with F603, is largely responsible for the enzyme substrate specificity in P1. In the S2 binding pocket, Y499 is important for substrate stability. Residue E623 forms an inter-domain hydrogen bond [McLuskey 2010]
Cloning in Leishmania major: expression in Escherichia coli [McLuskey 2010]

Protein in Leishmania donovani: OPB (C9EF60) [Swenerton 2011]
Substrates and products in Leishmania donovani: benzoyl-Gly-Gly-L-Arg-7-amido-4-methylcoumarin + H2O -> benzoyl-Gly-Gly-L-Arg + 7-amino-4-methylcoumarin [Swenerton 2011]; benzoyl-Gly-L-Pro-L-Arg-7-amido-4-methylcoumarin + H2O -> benzoyl-Gly-L-Pro-L-Arg + 7-amino-4-methylcoumarin [Swenerton 2011]; OPB has a strong preference for lysine or arginine residues at P1. OPB can accommodate several amino acids in the P2P4 positions, with a preference for glycine in P2, serine, glycine, alanine, asparagine, proline, and threonine in P3, and proline in P4. Bulky hydrophobic groups, such as tyrosine, phenylalanine, and tryptophan, are least preferred [Swenerton 2011]
Inhibitors (-) in Leishmania donovani: antipain (0.1 mM, no residual activity) [Swenerton 2011]; benzamidine (1 mM, 27% residual activity) [Swenerton 2011]; Ca2+ (0.01 mM, 69% residual activity) [Swenerton 2011]; leupeptin (0.1 mM, no residual activity) [Swenerton 2011]; Mg2+ (0.01 mM, 73% residual activity) [Swenerton 2011]; Mn2+ (0.01 mM, 73% residual activity) [Swenerton 2011]; Pefabloc SC (2 mM, no residual activity) [Swenerton 2011]; Phe-Pro-Arg-chloromethylketone (0.01 mM, no residual activity) [Swenerton 2011]; tosyl-L-Lys-chloromethylketone (0.1 mM, no residual activity) [Swenerton 2011]; Zn2+ (0.01 mM, no residual activity) [Swenerton 2011]
KM in Leishmania donovani: 0.00308 mM for benzoyl-Gly-Gly-L-Arg-7-amido-4-methylcoumarin (pH 8.0, 25°C) [Swenerton 2011]; 0.00776 mM for benzoyl-Gly-L-Pro-L-Arg-7-amido-4-methylcoumarin (pH 8.0, 25°C) [Swenerton 2011]
kcat in Leishmania donovani: 4250 s-1 for benzoyl-Gly-L-Pro-L-Arg-7-amido-4-methylcoumarin (pH 8.0, 25°C) [Swenerton 2011]; 6830 s-1 for benzoyl-Gly-Gly-L-Arg-7-amido-4-methylcoumarin (pH 8.0, 25°C) [Swenerton 2011]
kcat/KM in Leishmania donovani: 547700 mM-1 s-1 for benzoyl-Gly-L-Pro-L-Arg-7-amido-4-methylcoumarin (pH 8.0, 25°C) [Swenerton 2011]; 2218000 mM-1 s-1 for benzoyl-Gly-Gly-L-Arg-7-amido-4-methylcoumarin (pH 8.0, 25°C) [Swenerton 2011]
Function in Leishmania donovani: physiological function (knock-out of OPB results in the disappearance of the serine protease activity of Leishmania extracts. OPB null parasites show an elevated content of enolase protein. This enolase is enzymatically inactive and associated with the parasite membrane. OPB deletion results in a striking alteration in macrophage responses to Leishmania. Whereas wild type parasites elicited little, if any, response from infected macrophages, OPB deletion parasites induce a massive up-regulation in gene transcription. These OPB deletion parasites display decreased virulence in the murine footpad indection model) [Swenerton 2011]

Protein in Trypanosoma brucei brucei: studied in [Kangethe 2011]; opb (O76728) [Canning 2013]
Function in Trypanosoma brucei brucei: physiological function (oligopeptidase B null mutant parasites grow at a significantly faster rate in vitro, and are as virulent as wild type strains during infection in mice. Parasites are revealed in extra vascular regions showing that OPB is not involved in assisting Trypanosoma brucei parasites to cross microvascular endothelial cells. Null mutants show an increase in discrete cysteine peptidase activities when compared to wild type strains. A significant increase of prolyl oligopeptidase activity is observed in mutant, but no concomitant increase in prolyl oligopeptidase protein levels) [Kangethe 2011]
Crystal structure in Trypanosoma brucei brucei: ligand-free open state and inhibitor-bound closed state crystal structures, to 2.4 and 2.85 A resolution, respectively. Peptides over 30 residues cannot fit the enzyme cavity, preventing the complete domain closure required for a key propeller Asp/Glu to fix the catalytic His and Arg in the catalytically competent conformation. This size exclusion mechanism protects larger peptides and proteins from degradation [Canning 2013]
Names used in Trypanosoma brucei brucei: OPB [Kangethe 2011, Canning 2013]

Protein in Moraxella lacunata: ptrB (Q59536) [Coetzer 2008]
Names used in Moraxella lacunata: oligopeptidase B [Coetzer 2008]; Opd B [Coetzer 2008]; Protease II [Coetzer 2008]

Protein in Treponema denticola: studied in [Coetzer 2008]
Names used in Treponema denticola: oligopeptidase B [Coetzer 2008]; Opd B [Coetzer 2008]; Protease II [Coetzer 2008]

Protein in Serratia proteamaculans 568: A8GHH5 [Ovchinnikova 2018, Mikhailova 2015]
Substrates and products in Serratia proteamaculans 568: Nalpha-benzoyl-DL-argininyl-4-nitroanilide + H2O -> Nalpha-benzoyl-DL-arginine + 4-nitroaniline (i.e. BAPNA, substrate of wild-type enzyme PSP, lower activity with truncated enzyme PSP-Chtr) [Ovchinnikova 2018, Mikhailova 2015]; azocasein is a substrate only of truncated enzyme PSP-Chtr, no activity with full-length PSP [Mikhailova 2015]

Protein in Serratia proteamaculans 94: opdB (B3VI58) [Khairullin 2009]
Substrates and products in Serratia proteamaculans 94: Nalpha-benzoyl-DL-arginine-4-nitroanilide + H2O -> Nalpha-benzoyl-DL-arginine + 4-nitroaniline [Khairullin 2009]

Protein in Trypanosoma cruzi Brener: studied in [Motta 2012]
Substrates and products in Trypanosoma cruzi Brener: benzyloxycarbonyl-Gly-Gly-Arg-7-amido-4-methylcoumarin + H2O -> benzyloxycarbonyl-Gly-Gly-Arg + 7-amino-4-methylcoumarin [Motta 2012]

References:
[Caldas 2002] Caldas, C.; Cherqui, A.; Pereira, A.; Simoes, N. Purification and characterization of an extracellular protease from Xenorhabdus nematophila involved in insect immunosuppression (2002), Appl. Environ. Microbiol., 68, 1297-1304.
[Coetzer 2008] Coetzer, T.H.; Goldring, J.P.; Huson, L.E. Oligopeptidase B: a processing peptidase involved in pathogenesis (2008), Biochimie, 90, 336-344.
[de Matos Guedes 2007] de Matos Guedes, H.L.; Carneiro, M.P.; Gomes, D.C.; Rossi-Bergmanmn, B.; Giovanni de Simone, S. Oligopeptidase B from L. amazonensis: molecular cloning, gene expression analysis and molecular model (2007), Parasitol. Res., 101, 853-863.
[Khairullin 2009] Khairullin, R.F.; Mikhailova, A.G.; Sebyakina, T.Y.; Lubenets, N.L.; Ziganshin, R.H.; Demidyuk, I.V.; Gromova, T.Y.; Kostrov, S.V.; Rumsh, L.D. Oligopeptidase B from Serratia proteamaculans. I. Determination of primary structure, isolation, and purification of wild-type and recombinant enzyme variants (2009), Biochemistry (Moscow), 74, 1164-1172.
[Usuki 2009] Usuki, H.; Uesugi, Y.; Iwabuchi, M.; Hatanaka, T. Activation of oligopeptidase B from Streptomyces griseus by thiol-reacting reagents is independent of the single reactive cysteine residue (2009), Biochim. Biophys. Acta, 1794, 1673-1683.
[McLuskey 2010] McLuskey, K.; Paterson, N.G.; Bland, N.D.; Isaacs, N.W.; Mottram, J.C. Crystal structure of Leishmania major oligopeptidase B gives insight into the enzymatic properties of a trypanosomatid virulence factor (2010), J. Biol. Chem., 285, 39249-39259.
[Swenerton 2011] Swenerton, R.K.; Zhang, S.; Sajid, M.; Medzihradszky, K.F.; Craik, C.S.; Kelly, B.L.; McKerrow, J.H. The oligopeptidase B of Leishmania regulates parasite enolase and immune evasion (2011), J. Biol. Chem., 286, 429-440.
[Kangethe 2011] Kangethe, R.T.; Boulange, A.F.; Coustou, V.; Baltz, T.; Coetzer, T.H. Trypanosoma brucei brucei oligopeptidase B null mutants display increased prolyl oligopeptidase-like activity (2011), Mol. Biochem. Parasitol., 182, 7-16.
[Mohamed Mustafa 2012] Mohamed Mustafa, M.S.; Nakajima, Y.; Oyama, H.; Iwata, N.; Ito, K. Assessment of substrate inhibition of bacterial oligopeptidase B (2012), Biol. Pharm. Bull., 35, 2010-2016.
[Motta 2012] Motta, F.; Bastos, I.; Faudry, E.; Ebel, C.; Lima, M.; Neves, D.; Ragno, M.; Barbosa, J.; de Freitas, S.; Santana, J. The Trypanosoma cruzi virulence factor oligopeptidase B (OPBTc) assembles into an active and stable dimer (2012), PLoS ONE, 7, e30431.
[Canning 2013] Canning, P.; Rea, D.; Morty, R.E.; Fueloep, V. Crystal structures of Trypanosoma brucei oligopeptidase B broaden the paradigm of catalytic regulation in prolyl oligopeptidase family enzymes (2013), PLoS ONE, 8, e79349.
[Ovchinnikova 2018] Ovchinnikova, M.V.; Mikhailova, A.G.; Karlinsky, D.M.; Gorlenko, V.A.; Rumsh, L.D. Reversible cyclic thermal inactivation of oligopeptidase B from Serratia proteamaculans (2018), Acta Naturae, 10, 65-70 .
[Mikhailova 2015] Mikhailova, A.G.; Nekrasov, A.N.; Zinchenko, A.A.; Rakitina, T.V.; Korzhenevsky, D.A.; Lipkin, A.V.; Razguljaeva, O.A.; Ovchinnikova, M.V.; Gorlenko, V.A.; Rumsh, L.D. Truncated variants of Serratia proteamaculans oligopeptidase B having different activities (2015), Biochemistry (Moscow), 80, 1331-1343 .
[Sodero 2017] Sodero, A.C.; Dos Santos, A.C.; Mello, J.F.; De Jesus, J.B.; De Souza, A.M.; Rodrigues, M.I.; De Simone, S.G.; Rodrigues, C.R.; DE Matos Guedes, H.L. Oligopeptidase B and B2 comparative modelling and virtual screening as searching tools for new antileishmanial compounds (2017), Parasitology, 144, 536-545 .
[Teixeira 2015] Teixeira, P.C.; Velasquez, L.G.; Lepique, A.P.; de Rezende, E.; Bonatto, J.M.; Barcinski, M.A.; Cunha-Neto, E.; Stolf, B.S. Regulation of Leishmania (L.) amazonensis protein expression by host T cell dependent responses differential expression of oligopeptidase B, tryparedoxin peroxidase and HSP70 isoforms in amastigotes isolated from BALB/c and BALB/c nude mice (2015), PLoS Negl. Trop. Dis., 9, e0003411 .